Ortholog: transketolase
KEGG ortholog K00615
Symbol: tktA, tktB
EC: 2.2.1.1

[Reactions catalysed]
- D-Fructose 6-phosphate + D-Glyceraldehyde 3-phosphate <=> D-Erythrose 4-phosphate + D-Xylulose 5-phosphate (R01067)
- Sedoheptulose 7-phosphate + D-Glyceraldehyde 3-phosphate <=> D-Ribose 5-phosphate + D-Xylulose 5-phosphate (R01641)
- beta-D-Fructose 6-phosphate + D-Glyceraldehyde 3-phosphate <=> D-Erythrose 4-phosphate + D-Xylulose 5-phosphate (R01830)
- Aminofructose 6-phosphate + D-Ribose 5-phosphate <=> Iminoerythrose 4-phosphate + Sedoheptulose 7-phosphate (R06590)

[Pathways]
- Pentose phosphate pathway (map00030)
- Carbon fixation in photosynthetic organisms (map00710)
- Biosynthesis of ansamycins (map01051)
- Metabolic pathways (map01100)
- Biosynthesis of secondary metabolites (map01110)
- Microbial metabolism in diverse environments (map01120)
- Carbon metabolism (map01200)
- Biosynthesis of amino acids (map01230)

[Modules]
- Pentose phosphate pathway (Pentose phosphate cycle) (M00004)
- Pentose phosphate pathway, non-oxidative phase, fructose-6P => ribose-5P (M00007)
- Reductive pentose phosphate cycle (Calvin cycle) (M00165)

[Diseases]
- Short stature, developmental delay, congenital heart defect (H02439)

[Functional classification]
- Enzymes > 2. Transferases > 2.2  Transferring aldehyde or ketonic groups > 2.2.1  Transketolases and transaldolases > 2.2.1.1  transketolase

[Genes in model organisms]
- Homo sapiens (human): TKT, TKTL1, TKTL2
- Mus musculus (house mouse): Tkt, Tktl2, Tktl1
- Drosophila melanogaster (fruit fly): CG5103, CG8036
- Caenorhabditis elegans (nematode): tkt-1
- Saccharomyces cerevisiae (budding yeast): TKL2, TKL1
- Arabidopsis thaliana (thale cress): AT2G45290, AT3G60750
- Escherichia coli K-12 MG1655: tktB, tktA
- Bacillus subtilis subsp. subtilis 168: tkt
- Rattus norvegicus (rat): Tktl2, Tkt, Tktl1
- Danio rerio (zebrafish): tktb, tkta
- Schizosaccharomyces pombe (fission yeast): tkt1
- Oryza sativa japonica (Japanese rice): 4335330, 4340025
- Mycobacterium tuberculosis H37Rv: tkt
- Pseudomonas aeruginosa PAO1: tktA
- Synechocystis sp. PCC 6803: tktA

[Cross-references]
- COG: COG0021
- GO: 0004802

[References]
- McCool BA et al. Cloning of human transketolase cDNAs and comparison of the nucleotide sequence of the coding region in Wernicke-Korsakoff and non-Wernicke-Korsakoff individuals. J Biol Chem 268:1397-404 (1993) PMID:8419340
